Curated chemical-gene interactions, Comparative Toxicogenomics Database
Organism: Mus musculus

The compound results in increased expression of mRNA:
- Cyp1a1, Cyp1a2 (PMID 24713691)

Effects on cell and tissue processes:
- the compound results in decreased immunoglobulin production involved in immunoglobulin-mediated immune response, in Serum (PMID 24713691)

Compound: 1,2,3,7,8-pentachlorodibenzofuran (MeSH C057584)
